Glycerophospholipid metabolism in Malacoplasma penetrans (strain HF-2) (Mycoplasma penetrans)

Class: Membrane lipid metabolism

Member: Glycerol-3-phosphate dehydrogenase [NAD(P)+], gene gpsA (MYPE2300), UniProt Q8EWH5, EC 1.1.1.94
  dihydroxyacetone phosphate + NADH + H(+) => sn-glycerol 3-phosphate + NAD(+) [RHEA:11092]
  dihydroxyacetone phosphate + NADPH + H(+) => sn-glycerol 3-phosphate + NADP(+) [RHEA:11096]
  Location: Cytoplasm
  Function: Catalyzes the reduction of the glycolytic intermediate dihydroxyacetone phosphate (DHAP) to sn-glycerol 3-phosphate (G3P), the key precursor for phospholipid synthesis.
  Evidence for the pathway: by sequence model
